Haspin (MGI:MGI:1194498)
GO-CAM causal activity model. Organism: Mus musculus.

Annotated activities:
- Haspin has DNA binding [direct assay: PMID 10358056]
- Haspin acts causally upstream of or within negative regulation of G1/S transition of mitotic cell cycle [direct assay: PMID 10358056]
- Haspin has protein serine/threonine kinase activity [direct assay: PMID 10358056]
Other statements:
- Haspin (located in nucleus (part of spermatid; part of testis)) [direct assay: PMID 10358056]